Category: Podocytes
Organism: Homo sapiens
Source: PanglaoDB, cell type

Members (95):
1. ADAMTS13, ADCY1, ADM, AIF1L, AJUBA, ANGPTL2, ARHGAP24, BCAM, CCN2, CD2AP, CD80, CDH13, CDKN1C, CLIC5, COL4A3, COL4A4, COL4A5, CORO2B, CRB2, CTNNAL1, DACH1, DES, DOCK1, DOCK5, DPP4, EFNB1, EHD4, EMC2, EMC7, ENPEP, EPB41L5, ETF1, FAT1, FOXC1, FOXC2, FOXD1, GOLIM4, GPRC5A, HSPB8, ILDR2, IQGAP2, ITGA3, ITGB5, KANK1, LAMA3, LAMB2, LCN2, LMX1B, LOXL2, LRRC49
2. LUC7L2, MAFB, MAGI2, MAPT, MERTK, MET, MYO1D, MYO1E, MYOC, NEBL, NLRP3, NPHS1, NPHS2, NPR1, NPR3, OPTN, PARD3B, PLCE1, PLEKHH2, PLOD2, PODXL, PROS1, PTH1R, PTPRO, Q9QYS9, RAB3B, RHPN1, SEMA3E, SEMA3G, SH2D4A, SLC2A4, SRGAP1, SULF1, SYNPO, TCF21, TDRD5, THSD7A, TNS2, TOB1, TRIB2, VEGFA, WSB2, WT1, ZBTB8A, ZFP91